Pathway figure: An overview of methanogenic metabolism in M
Paper: Post-translational thioamidation of methyl-coenzyme M reductase, a key enzyme in methanogenic and methanotrophic Archaea. Dipti D Nayak, et al. eLife. 2017;6:e29218. PMC5589413, F6

Caption: Methylotrophic substrates such as methanol (CH3OH) or dimethylsulfide (DMS, CH3-S-CH3) enter the methanogenic pathway via S-methylation of coenzyme M (CoM) and subsequently disproportionate to methane (CH4) and carbon dioxide (CO2; metabolic flux is shown as blue arrows). Notably, the first step in oxidation of CH3-CoM to CO2 is the energy-requiring transfer of the methyl moiety to generate methyl-tetrahydrosarcinapterin (CH3-H4SPt). In contrast, acetic acid (CH3COOH) enters the pathway at the CH3-H4SPt level, followed by reduction to CH4 (green arrows). Thus, the second step of the pathway is exergonic.
